Ornithine carbamoyltransferase, chloroplastic (OTC, UniProt O50039)

Organism: Arabidopsis thaliana
EC: 2.1.3.3

Reactions catalysed
Ornithine + Carbamoyl phosphate => Phosphate + Hydrogen Ion + Citrulline